hsa-miR-1236-3p
Mus musculus, miRTarBase

Content: experimentally tested microRNA to target interactions; genes are those of the organism named

Weak evidence from HITS-CLIP聽, PMID 24038734 (1):
Wars1
